methylsalicylate degradation

Organisms with evidence: Nicotiana tabacum, Solanum tuberosum
Source: PlantCyc 17.0

Reaction steps:
1. acibenzolar-S-methyl + H2O => acibenzolar + methanol (EC 3.1.1.1; RXN18C3-61)
   enzyme: acibenzolar-S-methyl esterase [Nicotiana tabacum], gene not recorded; inhibited by acibenzolar-S-methyl (competitive); evidence: PMID 12223676, 14673096, 15668381, 20621100. Note: A partially purified protein from leaves of Nicotiana tabacum was found to display a high affinity towards salicylate with an apparent dissociation constant of 90 nM. The protein was named salicylic acid-binding protein (SABP2) and was studied with respect to immune responses of plants such as the systemic acquired resistance (SAR). Further studies reported the purification and biochemical characterization of SABP2 indicating a molecular function as lipase/esterase involved in the signaling pathway of SAR. The encoding gene was recombinant expressed in E. coli, purified to homogeneity and subjected to biochemical assays. It could be demonstrated that the silencing of the SABP2 gene resulted in a strong progression of the tobacco mosaic virus (TMV) indicating that the SABP2 encoded protein was required for local and systemic resistance against this virus. The catalytic properties of the SABP2 encoded protein showed that the protein exhibits methylsalicylate esterase activity which was significantly inhibited by the product of the reaction salicylate. The highly purified protein was crystallized and its 3D structure in the absence and presence of salicylate (SA) investigated. The structural data of the protein confirmed its affiliation with the α/β hydrolase superfamily of enzymes as proposed earlier (), showed the existence of two domains, a core domain and a cap domain with the C-terminal of the core domain harboring the active site of the enzyme and indicated that the protein probably existed as a homodimer. The catalytic triad characteristic for the α/β hydrolase superfamily (Ser-81, His-238, and Asp-210) was present in SABP2 with Ser-81 being determined as essential for esterase activity. In addition, the SABP2 encoded methylsalicylate esterase was also active with acibenzolar-S-methyl (ASM) forming acibenzolar in the process. The synthetic acibenzolar-S-methyl is an even better inhibitor than salicylate of the reaction. The former is widely used in agriculture to elicit defense against pathogens and also appears to activate the SAR signal pathway. SABP2 silenced plants treated with ASM do not induce the expression of pathogenesis related (PR) genes, especially PR-1 whereas the same plants treated with the esterase product acibenzolar elicit a SAR response. This indicates that the SABP2 encoded methylsalicylate esterase does not act as receptor for SAR but rather as a biochemical mediator in the SAR signaling pathway.
2. methylsalicylate + H2O => H+ + salicylate + methanol (EC 3.1.1.1; RXNQT-4366)
   enzyme: methyl salicylate methylesterase [Arabidopsis thaliana], encoded by AT2G23580; evidence: PMID 18643994. Note: This enzyme has methylesterase activity against methyl salicylate (MeSA) in vitro but its biological activity in vivo has not been determined [PMID 18643994, 18467465]. It also has some activity against MeIAA in vitro, but only about 30% of the activity it shows against MeSA.
   enzyme: methyl salicylate methylesterase [Arabidopsis thaliana], encoded by AT2G23560; evidence: PMID 18467465. Note: This enzyme has methylesterase activity against methyl indole-3-acetate (MeIAA) and methyl salicylate (MeSA) in vitro but its biological activity in vivo has not been determined. Transcript levels for this gene are up-regulated following pathogen attack.
   enzyme: methyl salicylate methylesterase [Arabidopsis thaliana], encoded by ME8 (AT2G23600); evidence: PMID 18467465, 18643994. Note: This enzyme has methylesterase activity against methyl indole-3-acetate (MeIAA), methyl salicylate (MeSA), and methyl jasmonate (MeJA) in vitro but its biological activity in vivo has not been determined. It has a much higher affinity for MeSA than for MeJA and MeIAA in vitro.
   enzyme: methylsalicylate esterase [Nicotiana tabacum], gene not recorded; inhibited by salicylate (competitive), acibenzolar-S-methyl (competitive); evidence: PMID 12223676, 14673096, 15668381, 20621100. Note: A partially purified protein from leaves of Nicotiana tabacum was found to display a high affinity towards salicylate with an apparent dissociation constant of 90 nM. The protein was named salicylic acid-binding protein (SABP2) and was studied with respect to immune responses of plants such as the systemic acquired resistance (SAR). Further studies reported the purification and biochemical characterization of SABP2 indicating a molecular function as lipase/esterase involved in the signaling pathway of SAR. The encoding gene was recombinant expressed in E. coli, purified to homogeneity and subjected to biochemical assays. It could be demonstrated that the silencing of the SABP2 gene resulted in a strong progression of the tobacco mosaic virus (TMV) indicating that the SABP2 encoded protein was required for local and systemic resistance against this virus. The catalytic properties of the SABP2 encoded protein showed that the protein exhibits methylsalicylate esterase activity which was significantly inhibited by the product of the reaction salicylate. The highly purified protein was crystallized and its 3D structure in the absence and presence of salicylate (SA) investigated. The structural data of the protein confirmed its affiliation with the α/β hydrolase superfamily of enzymes as proposed earlier (), showed the existence of two domains, a core domain and a cap domain with the C-terminal of the core domain harboring the active site of the enzyme and indicated that the protein probably existed as a homodimer. The catalytic triad characteristic for the α/β hydrolase superfamily (Ser-81, His-238, and Asp-210) was present in SABP2 with Ser-81 being determined as essential for esterase activity. In addition, the SABP2 encoded methylsalicylate esterase was also active with acibenzolar-S-methyl (ASM) forming acibenzolar in the process. The synthetic acibenzolar-S-methyl is an even better inhibitor than salicylate of the reaction. The former is widely used in agriculture to elicit defense against pathogens and also appears to activate the SAR signal pathway. SABP2 silenced plants treated with ASM do not induce the expression of pathogenesis related (PR) genes, especially PR-1 whereas the same plants treated with the esterase product acibenzolar elicit a SAR response. This indicates that the SABP2 encoded methylsalicylate esterase does not act as receptor for SAR but rather as a biochemical mediator in the SAR signaling pathway.
   enzyme: methylsalicylate esterase [Solanum tuberosum], encoded by MES1; inhibited by 2,2,2,2'-tetra-fluoroacetophenone (competitive), salicylate (competitive); evidence: PMID 20687805. Note: Utilizing the methylsalicylate esterase (SABP2) from tobacco as probe, the ortholog gene for Solanum tuberosum was identified by screening a expressed sequence tag (EST) database. The cDNA (MES1) was recombinant expressed in E. coli and biochemically characterized. It could be demonstrated that the MES1 encoded protein was able to catalyze the conversion of methylsalicylate to salicylate. The MES1 gene shares a high homology on the amino acid level with SABP2 (75.6%) and also possesses the catalytic triad (Ser-82, His-240, and Asp-211) characteristic for the α/β hydrolase superfamily of enzymes. The molecular function of the MES1 encoded protein as methylsalicylate esterase was also demonstrated in a complementation analysis in which MES1 from Solanum tuberosum was able to restore the low concentrations of methylsalicylate, salicylate (including salicylate glucosides) and the systemic acquired resistance (SAR) response of SABP2-silenced transgenic Nicotiana tabacum plants to standard values found in the wild type. In general, silencing of MES1 in Solanum tuberosum elicited a different SAR, increased the level of methylsalicylate at induced leaves under concurrent decreased levels of salicylate at distal, untreated tissues and diminished the expression of pathogen-related (PR) genes, e.g. PR-1.
   enzyme: methyl salicylate methylesterase [Arabidopsis thaliana], encoded by AT2G23620; evidence: PMID 18467465, 18643994. Note: This enzyme has methylesterase activity against methyl indole-3-acetate (MeIAA), methyl salicylate (MeSA), and methyl jasmonate (MeJA) in vitro. MES1 has a much higher activity with MeSA than MeIAA or MeJA in vitro. In addition, it can complement the systemic acquired resistance (SAR)-deficient phenotype of tobacco plants with reduced SABP2 expression. And, its transcript levels are up-regulated in response to pathogen attack. All of these suggest that MES1 likely plays a role in SA metabolism and SAR responses in vivo.
   enzyme: methyl salicylate methylesterase [Arabidopsis thaliana], encoded by AT4G37150; evidence: PMID 18467465, 18643994. Note: This enzyme has methylesterase activity against methyl indole-3-acetate (MeIAA), methyl salicylate (MeSA), and methyl jasmonate (MeJA) in vitro but its biological activity in vivo has not been conclusively determined. MES9 has higher activity with MeSA than MeIAA or MeJA in vitro. In addition, it can complement the systemic acquired resistance (SAR)-deficient phenotype of tobacco plants with reduced SABP2 expression. And, its transcript levels are up-regulated in response to pathogen attack. All of these suggest that MES9 likely plays a role in SA metabolism and SAR responses in vivo.

Genes (6): AT2G23580, AT2G23560, ME8, MES1, AT2G23620, AT4G37150

Identifier: PWY18C3-24
Pathway class: Metabolic Clusters; Phenylpropanoid Derivative Degradation
Linked pathways: methylsalicylate -> methylsalicylate biosynthesis
Expected taxonomic range: Magnoliopsida
References: PMID 2088175, 11459065, 7858199, 17746925, 9489012, 12297650, 18631626, 8758979, 8624439, 17108957, 15337097, 17834449, 12837250, 22785561, 22699612, 19820324, 21535470, 25584724, 27303403, 20687805, 19131332, 17916738, 14673096, 12223676, 15668381, 20621100

Summary:
The conversion of methylsalicylate to salicylate is part of the systemic acquired resistance (SAR) in plants. Plant defense is based on the interaction between pathogen and host on the molecular level, often referred to as gene-for-gene interaction [PMID 2088175] which elicits a response such as ion flux changes, increased production of reactive oxygen species (ROS) or the release/production of salicylate, nitric oxide and increased expression of pathogen related (PR) genes [PMID 11459065]. The hydroxybenzoate salicylate has been recognized as a stress hormone that functions as a signal in the SAR pathway in plants [PMID 7858199]. It has been proposed to be involved in the activation of plant defensive actions at both the infection as well as distal, uninfected sites, hence acting systemically. Plants attacked by pathogens often accumulate high amounts of salicylate [PMID 17746925]. Salicylate can be metabolized in plants in various ways and may occur as a methylated [PMID 9489012] (see methylsalicylate biosynthesis) or glucose conjugated compound [PMID 12297650] (compare also with phenylpropanoid volatiles glycoconjugation (tomato)). The expression of pathogen related (PR) genes in tobacco when infected with the tobacco mosaic virus (TMV) is similar to PR gene expressions after treatment with exogenous salicylate [PMID 18631626]. At the same time levels of methylsalicylate rise up in response to pathogen invasion. Aside from pathogen infections systemic acquired resistance (SAR) has been reported to be induced by a number of chemicals such as the above mentioned salicylate but also the synthetic compound acibenzolar-S-methyl [PMID 8758979] and at least for local resistance 2,2,2,2'-tetra-fluoroacetophenone [PMID 20687805, 19131332]. The former is widely used in agriculture because of its low toxicological impact on plants compared to commercially used pesticides [PMID 8624439]. The plant immune system is fine-tuned to attacks of pathogens and may respond directly or indirectly in various ways, for instance in form of a hypersensitive response (HR) [PMID 17108957]. There are still many open questions regarding the SAR immune response in plants but a clearer picture of the process has been obtained over the last years (reviewed in [PMID 7858199]). Although salicylate has been reported to be involved in many developmental processes in plants including thermogenesis [PMID 17834449] and stresses of biotic or abiotic nature the main focus of research was upon its role in plant immune responses and respective signaling pathways. The mechanism through which salicylate operates in the SAR immune response appears to be via methylsalicylate, which functions as a mobile signal in the phloem [PMID 17916738] and is re-converted to salicylate at the target issues by the action of the methylsalicylate esterase. The released salicylate then initiates the SAR response and induces the expression of NPR genes [PMID 15337097]. The latter, particularly NPR1 might be induced via redox changes [PMID 12837250] and has also been shown to interact with other NPR genes [PMID 22785561, 22699612]. However, not all immune responses in plants are upregulated in the same way. Some defense related pathways are responsive to salicylate but independent of NPR1 [PMID 19820324, 21535470]. Consequently, salicylate may not act as an receptor in the traditional sense but through many targets in various developmental processes related to biochemistry, physiology and pathology in plants and animals ([PMID 14673096, 25584724] and summarized in [PMID 27303403]). The purified methylsalicylate esterase from Nicotiana tabacum (SABP2) [PMID 12223676] was studied with respect to local and systemic resistance against the tobacco mosaic virus (TMV) [PMID 14673096]. Biochemical and structural research of the protein revealed the high affinity towards salicylate which allows the regulation of the enzyme at distal, unaffected tissues. The catalytic triad characteristic for the α/β hydrolase superfamily (Ser-81, His-238, and Asp-210) was present in SABP2 with Ser-81 being determined as essential for esterase activity [PMID 15668381]. The SABP2 encoded protein was shown to also catalyze the conversion of acibenzolar-S-methyl to acibenzolar. Interestingly, SABP2 silenced plants treated with acibenzolar-S-methyl (ASM) were unable to induce the expression of pathogenesis related (PR) genes, especially PR-1 whereas the same plants treated with the esterase product, i.e. acibenzolar elicit a SAR response. This indicates that the SABP2 encoded methylsalicylate esterase does not act as receptor in the SAR immune response but rather as a biochemical mediator in the SAR signaling pathway [PMID 20621100]. In contrast to tobacco which has very low concentrations of salicylate in non-induced tissues, potato (Solanum tuberosum) contains naturally rather high amounts of salicylate. Nevertheless, the methylsalicyl esterase (MES1) characterized from potato exhibited not only comparable biochemical properties but also, via its catalyzed reaction to form salicylate from methylsalicylate, elicited corresponding immune responses in this plant. In general, silencing of MES1 in Solanum tuberosum resulted in a different SAR, increased the level of methylsalicylate at induced leaves under concurrent decreased levels of salicylate at distal, untreated tissues and diminished the expression of pathogen-related (PR) genes, e.g. PR-1 [PMID 20687805].
